biotin:CoA ligase (AMP-forming)
KEGG reaction R03762
Also called: biotinyl-5'-AMP:CoA biotinyltransferase

[Equation]
Biotinyl-5'-AMP + CoA <=> AMP + Biotinyl-CoA

[Compounds]
* CoA (C00010, C21H36N7O16P3S)
* AMP (C00020, C10H14N5O7P)
* Biotinyl-CoA (C01894, C31H50N9O18P3S2)
* Biotinyl-5'-AMP (C05921, C20H28N7O9PS)

[Substrate-product pairs]
* CoA / Biotinyl-CoA (RC00004)
* AMP / Biotinyl-5'-AMP (RC00070)
* Biotinyl-CoA / Biotinyl-5'-AMP (RC02816)

[Pathways]
* Biotin metabolism (map00780)

[Enzymes]
* biotin---CoA ligase (EC 6.2.1.11)

[Comment]
* the second step of two-step reaction (see R01075, R01074+R03762)
* followng after R01074
